Npr1
Organism: Rattus norvegicus
Protein name: Atrial natriuretic peptide receptor 1

Ligands in cell-cell communication lists:
Nppa (Natriuretic peptides A): listed by ConnectomeDB2025; PMID 12547834, 8700153
Nppb (Natriuretic peptides B): listed by ConnectomeDB2025; inferred from the human pair; PMID 1309330, 39261724
Nppc (C-type natriuretic peptide): listed by ConnectomeDB2025; PMID 39261724, 7901875